Identification of Regulatory Modules That Stratify Lupus Disease Mechanism through Integrating Multi-Omics Data
Identification of Regulatory Modules That Stratify Lupus Disease Mechanism through Integrating Multi-Omics Data. Ting-You Wang, et al. Mol Ther Nucleic Acids. 2020 Mar 6;19:318-329. PMC6938958, F8

Diagram of the Hierarchical Regulatory Process among DAGs, TFs, and DEGs(A) DAGs were classified as the top layer, enriched TFs as the middle layer, and upregulated DEGs as the bottom layer in a hierarchical regulatory process for SLE, supporting the notion that susceptibility variants may have contributed to gene expression alteration through TFs, which in turn regulate gene expression aberration in SLE. Two Examples (B (pathway involving JAK2) and C (pathway involving CDKN1B)) showing that DAGs, TFs, and upregulated DEGS are forming regulatory hierarchical networks based on inferred information from protein interaction.

Text mining of the figure suggests these Homo sapiens genes: ELF1, JAK2, SOCS1, TYK2, STAT1, IRF9, STAT2, HERC5, ISG15, IFIT5, CDKN1B, E2F4, MYC, E2F5, MAX, MNT, RAD51B, BLM, PSMA4, PSMA5, RAD51, PSMB2, PSMB8, PSMB9, TF
